FliA regulon
Desulfomicrobium baculatum DSM 4028, RegPrecise 3

Biological process: Motility
Regulator family: Sigma70
Regulator locus tag: Dbac_3468
Regulog: FliA - Desulfovibrionales
Regulator type: Transcription factor
Size: 11 genes in 5 operons
Method: comparative genomics reconstruction; positions are relative to the first gene's start codon

Regulated operons:
- flaG. Site: TAAAGTTT-(11)-GACGATTA at -63 (score 7.3). Genes: flaG (Dbac_2431): flagellin FlaG, putative.
- Dbac_2385-fliD-fliS-Dbac_2388-Dbac_2389. Site: TAAAGAAA-(11)-GCCGATTC at -110 (score 7). Genes: Dbac_2385: flagellin domain protein; fliD (Dbac_2386): Flagellar hook-associated protein FliD; fliS (Dbac_2387): Flagellar biosynthesis protein FliS; Dbac_2388: asparagine synthase (glutamine-hydrolyzing); Dbac_2389: MJ0042 family finger-like protein.
- Dbac_2372-flgM. Site: TAAAGTTC-(11)-GCCGATAG at -49 (score 8.3). Genes: Dbac_2372: hypothetical protein; flgM (Dbac_2373): negative regulator of flagellin synthesis FlgM.
- Dbac_3400-Dbac_3399. Site: TTAAGTTT-(11)-GCCGATAC at -64 (score 7.4). Genes: Dbac_3400: hypothetical protein; Dbac_3399: Peptidoglycan-binding domain 1 protein.
- Dbac_2252. Site: TAATGACT-(11)-GCCGATTT at -90 (score 6.5). Genes: Dbac_2252: flagellin N-terminal domain-containing protein.
